Relations of Homo sapiens PARP10 in HumanCyc, through Pathway Commons
Pathway Commons derived these pairs by rule from the database's reactions. Any PMIDs belong to those reactions, and may not test the pair.

PARP10 catalyses a step that precedes the step catalysed by NAMPT [PMID 8289818, 15674325, 16783377, 22701565, 23230272, 29199039 and 1 more]; NNMT [PMID 8182091, 8575745, 15674325, 17641676, 22701565, 23230272 and 3 more].
PARP10 controls production of nicotinamide [PMID 15674325, 22701565, 23230272, 29199039, 32029454].